Pathway: L-proline degradation into L-glutamate
Organism: Bacillus cereus (strain B4264)

Class: Amino-acid degradation

Sub-pathway: L-glutamate from L-proline
Step 2 of 2: 1-pyrroline-5-carboxylate dehydrogenase, gene rocA (BCB4264_A0355), UniProt B7H4V1, EC 1.2.1.88
  L-glutamate 5-semialdehyde + NAD(+) + H2O = L-glutamate + NADH + 2 H(+) [RHEA:30235]
  Function: Oxidizes L-glutamate 5-semialdehyde (the open-chain tautomer of 1-pyrroline-5-carboxylate/P5C) to L-glutamate in the second step of proline degradation.
  Evidence for the pathway: by sequence model
